SMIM21 (Homo sapiens): relations recorded in Comparative Toxicogenomics Database

SMIM21 is affected by benzo[a]pyrene [PMID 27901495]; bisphenol A [PMID 31601247]; fulvestrant [PMID 31601247].